Flame Retardants (part 4 of 4)
Mus musculus, Comparative Toxicogenomics Database, MeSH D005411

- [Flame Retardants results in increased abundance of hexabromocyclododecane] which results in increased expression of SGPL1 mRNA (PMID 38995820)
- [Flame Retardants results in increased abundance of 2,2',4,4'-tetrabromodiphenyl ether] which results in decreased expression of SH3PXD2A mRNA (PMID 38995820)
- [Flame Retardants results in increased abundance of hexabromocyclododecane] which results in decreased expression of SH3PXD2A mRNA (PMID 38995820)
- [Flame Retardants results in increased abundance of 2,2',4,4'-tetrabromodiphenyl ether] which results in decreased expression of SH3PXD2B mRNA (PMID 38995820)
- [Flame Retardants results in increased abundance of hexabromocyclododecane] which results in decreased expression of SH3PXD2B mRNA (PMID 38995820)
- [Flame Retardants results in increased abundance of 2,2',4,4'-tetrabromodiphenyl ether] which results in increased expression of SIRT2 mRNA (PMID 38995820)
- [Flame Retardants results in increased abundance of hexabromocyclododecane] which results in increased expression of SIRT2 mRNA (PMID 38995820)
- [Flame Retardants results in increased abundance of 2,2',4,4'-tetrabromodiphenyl ether] which results in increased expression of SLC25A37 mRNA (PMID 38995820)
- [Flame Retardants results in increased abundance of hexabromocyclododecane] which results in increased expression of SLC25A37 mRNA (PMID 38995820)
- [Flame Retardants results in increased abundance of 2,2',4,4'-tetrabromodiphenyl ether] which results in decreased expression of SLC38A4 mRNA (PMID 38995820)
- [Flame Retardants results in increased abundance of hexabromocyclododecane] which results in decreased expression of SLC38A4 mRNA (PMID 38995820)
- [Flame Retardants results in increased abundance of 2,2',4,4'-tetrabromodiphenyl ether] which results in increased expression of SLC38A7 mRNA (PMID 38995820)
- [Flame Retardants results in increased abundance of hexabromocyclododecane] which results in increased expression of SLC38A7 mRNA (PMID 38995820)
- [Flame Retardants results in increased abundance of 2,2',4,4'-tetrabromodiphenyl ether] which results in increased expression of SLC6A8 mRNA (PMID 38995820)
- [Flame Retardants results in increased abundance of hexabromocyclododecane] which results in increased expression of SLC6A8 mRNA (PMID 38995820)
- [Flame Retardants results in increased abundance of 2,2',4,4'-tetrabromodiphenyl ether] which results in decreased expression of SLCO3A1 mRNA (PMID 38995820)
- [Flame Retardants results in increased abundance of hexabromocyclododecane] which results in decreased expression of SLCO3A1 mRNA (PMID 38995820)
- [Flame Retardants results in increased abundance of 2,2',4,4'-tetrabromodiphenyl ether] which results in increased expression of SLF2 mRNA (PMID 38995820)
- [Flame Retardants results in increased abundance of hexabromocyclododecane] which results in increased expression of SLF2 mRNA (PMID 38995820)
- [Flame Retardants results in increased abundance of 2,2',4,4'-tetrabromodiphenyl ether] which results in decreased expression of SMPD3 mRNA (PMID 38995820)
- [Flame Retardants results in increased abundance of hexabromocyclododecane] which results in decreased expression of SMPD3 mRNA (PMID 38995820)
- [Flame Retardants results in increased abundance of 2,2',4,4'-tetrabromodiphenyl ether] which results in increased expression of SMURF1 mRNA (PMID 38995820)
- [Flame Retardants results in increased abundance of hexabromocyclododecane] which results in increased expression of SMURF1 mRNA (PMID 38995820)
- [Flame Retardants results in increased abundance of 2,2',4,4'-tetrabromodiphenyl ether] which results in increased expression of SMYD3 mRNA (PMID 38995820)
- [Flame Retardants results in increased abundance of hexabromocyclododecane] which results in increased expression of SMYD3 mRNA (PMID 38995820)
- [Flame Retardants results in increased abundance of 2,2',4,4'-tetrabromodiphenyl ether] which results in decreased expression of SNAI1 mRNA (PMID 38995820)
- [Flame Retardants results in increased abundance of hexabromocyclododecane] which results in decreased expression of SNAI1 mRNA (PMID 38995820)
- [Flame Retardants results in increased abundance of 2,2',4,4'-tetrabromodiphenyl ether] which results in decreased expression of SOCS5 mRNA (PMID 38995820)
- [Flame Retardants results in increased abundance of hexabromocyclododecane] which results in decreased expression of SOCS5 mRNA (PMID 38995820)
- [Flame Retardants results in increased abundance of 2,2',4,4'-tetrabromodiphenyl ether] which results in increased expression of SORD mRNA (PMID 38995820)
- [Flame Retardants results in increased abundance of hexabromocyclododecane] which results in increased expression of SORD mRNA (PMID 38995820)
- [Flame Retardants results in increased abundance of 2,2',4,4'-tetrabromodiphenyl ether] which results in decreased expression of SPARC mRNA (PMID 38995820)
- [Flame Retardants results in increased abundance of hexabromocyclododecane] which results in decreased expression of SPARC mRNA (PMID 38995820)
- [Flame Retardants results in increased abundance of 2,2',4,4'-tetrabromodiphenyl ether] which results in increased expression of SPG11 mRNA (PMID 38995820)
- [Flame Retardants results in increased abundance of hexabromocyclododecane] which results in increased expression of SPG11 mRNA (PMID 38995820)
- [Flame Retardants results in increased abundance of 2,2',4,4'-tetrabromodiphenyl ether] which results in decreased expression of SPON2 mRNA (PMID 38995820)
- [Flame Retardants results in increased abundance of hexabromocyclododecane] which results in decreased expression of SPON2 mRNA (PMID 38995820)
- [Flame Retardants results in increased abundance of 2,2',4,4'-tetrabromodiphenyl ether] which results in increased expression of SQSTM1 mRNA (PMID 38995820)
- [Flame Retardants results in increased abundance of hexabromocyclododecane] which results in increased expression of SQSTM1 mRNA (PMID 38995820)
- [Flame Retardants results in increased abundance of 2,2',4,4'-tetrabromodiphenyl ether] which results in increased expression of ST13 mRNA (PMID 38995820)
- [Flame Retardants results in increased abundance of hexabromocyclododecane] which results in increased expression of ST13 mRNA (PMID 38995820)
- [Flame Retardants results in increased abundance of 2,2',4,4'-tetrabromodiphenyl ether] which results in increased expression of STARD5 mRNA (PMID 38995820)
- [Flame Retardants results in increased abundance of hexabromocyclododecane] which results in increased expression of STARD5 mRNA (PMID 38995820)
- [Flame Retardants results in increased abundance of 2,2',4,4'-tetrabromodiphenyl ether] which results in increased expression of STK17B mRNA (PMID 38995820)
- [Flame Retardants results in increased abundance of hexabromocyclododecane] which results in increased expression of STK17B mRNA (PMID 38995820)
- [Flame Retardants results in increased abundance of 2,2',4,4'-tetrabromodiphenyl ether] which results in decreased expression of SYNPO mRNA (PMID 38995820)
- [Flame Retardants results in increased abundance of hexabromocyclododecane] which results in decreased expression of SYNPO mRNA (PMID 38995820)
- [Flame Retardants results in increased abundance of 2,2',4,4'-tetrabromodiphenyl ether] which results in decreased expression of TAS1R1 mRNA (PMID 38995820)
- [Flame Retardants results in increased abundance of hexabromocyclododecane] which results in decreased expression of TAS1R1 mRNA (PMID 38995820)
- [Flame Retardants results in increased abundance of 2,2',4,4'-tetrabromodiphenyl ether] which results in increased expression of TBC1D15 mRNA (PMID 38995820)
- [Flame Retardants results in increased abundance of hexabromocyclododecane] which results in increased expression of TBC1D15 mRNA (PMID 38995820)
- [Flame Retardants results in increased abundance of 2,2',4,4'-tetrabromodiphenyl ether] which results in increased expression of TBC1D17 mRNA (PMID 38995820)
- [Flame Retardants results in increased abundance of hexabromocyclododecane] which results in increased expression of TBC1D17 mRNA (PMID 38995820)
- [Flame Retardants results in increased abundance of 2,2',4,4'-tetrabromodiphenyl ether] which results in increased expression of TBC1D2 mRNA (PMID 38995820)
- [Flame Retardants results in increased abundance of hexabromocyclododecane] which results in increased expression of TBC1D2 mRNA (PMID 38995820)
- [Flame Retardants results in increased abundance of 2,2',4,4'-tetrabromodiphenyl ether] which results in increased expression of TCIM mRNA (PMID 38995820)
- [Flame Retardants results in increased abundance of hexabromocyclododecane] which results in increased expression of TCIM mRNA (PMID 38995820)
- [Flame Retardants results in increased abundance of 2,2',4,4'-tetrabromodiphenyl ether] which results in decreased expression of TIMP3 mRNA (PMID 38995820)
- [Flame Retardants results in increased abundance of hexabromocyclododecane] which results in decreased expression of TIMP3 mRNA (PMID 38995820)
- [Flame Retardants results in increased abundance of 2,2',4,4'-tetrabromodiphenyl ether] which results in increased expression of TINAGL1 mRNA (PMID 38995820)
- [Flame Retardants results in increased abundance of hexabromocyclododecane] which results in increased expression of TINAGL1 mRNA (PMID 38995820)
- [Flame Retardants results in increased abundance of 2,2',4,4'-tetrabromodiphenyl ether] which results in decreased expression of TMEM119 mRNA (PMID 38995820)
- [Flame Retardants results in increased abundance of hexabromocyclododecane] which results in decreased expression of TMEM119 mRNA (PMID 38995820)
- [Flame Retardants results in increased abundance of 2,2',4,4'-tetrabromodiphenyl ether] which results in increased expression of TMEM192 mRNA (PMID 38995820)
- [Flame Retardants results in increased abundance of hexabromocyclododecane] which results in increased expression of TMEM192 mRNA (PMID 38995820)
- [Flame Retardants results in increased abundance of 2,2',4,4'-tetrabromodiphenyl ether] which results in increased expression of TMEM199 mRNA (PMID 38995820)
- [Flame Retardants results in increased abundance of hexabromocyclododecane] which results in increased expression of TMEM199 mRNA (PMID 38995820)
- [Flame Retardants results in increased abundance of 2,2',4,4'-tetrabromodiphenyl ether] which results in increased expression of TNFAIP2 mRNA (PMID 38995820)
- [Flame Retardants results in increased abundance of hexabromocyclododecane] which results in increased expression of TNFAIP2 mRNA (PMID 38995820)
- [Flame Retardants results in increased abundance of 2,2',4,4'-tetrabromodiphenyl ether] which results in decreased expression of TNFRSF1B mRNA (PMID 38995820)
- [Flame Retardants results in increased abundance of hexabromocyclododecane] which results in increased expression of TNFRSF1B mRNA (PMID 38995820)
- [Flame Retardants results in increased abundance of 2,2',4,4'-tetrabromodiphenyl ether] which results in decreased expression of TNKS1BP1 mRNA (PMID 38995820)
- [Flame Retardants results in increased abundance of hexabromocyclododecane] which results in decreased expression of TNKS1BP1 mRNA (PMID 38995820)
- [Flame Retardants results in increased abundance of 2,2',4,4'-tetrabromodiphenyl ether] which results in decreased expression of TNNT2 mRNA (PMID 38995820)
- [Flame Retardants results in increased abundance of hexabromocyclododecane] which results in decreased expression of TNNT2 mRNA (PMID 38995820)
- [Flame Retardants results in increased abundance of 2,2',4,4'-tetrabromodiphenyl ether] which results in increased expression of TNPO2 mRNA (PMID 38995820)
- [Flame Retardants results in increased abundance of hexabromocyclododecane] which results in increased expression of TNPO2 mRNA (PMID 38995820)
- [Flame Retardants results in increased abundance of 2,2',4,4'-tetrabromodiphenyl ether] which results in decreased expression of TNRC18 mRNA (PMID 38995820)
- [Flame Retardants results in increased abundance of hexabromocyclododecane] which results in decreased expression of TNRC18 mRNA (PMID 38995820)
- [Flame Retardants results in increased abundance of 2,2',4,4'-tetrabromodiphenyl ether] which results in increased expression of TOLLIP mRNA (PMID 38995820)
- [Flame Retardants results in increased abundance of hexabromocyclododecane] which results in increased expression of TOLLIP mRNA (PMID 38995820)
- [Flame Retardants results in increased abundance of 2,2',4,4'-tetrabromodiphenyl ether] which results in increased expression of TPP1 mRNA (PMID 38995820)
- [Flame Retardants results in increased abundance of hexabromocyclododecane] which results in increased expression of TPP1 mRNA (PMID 38995820)
- [Flame Retardants results in increased abundance of 2,2',4,4'-tetrabromodiphenyl ether] which results in increased expression of TRIM37 mRNA (PMID 38995820)
- [Flame Retardants results in increased abundance of hexabromocyclododecane] which results in increased expression of TRIM37 mRNA (PMID 38995820)
- [Flame Retardants results in increased abundance of 2,2',4,4'-tetrabromodiphenyl ether] which results in increased expression of TRMT1 mRNA (PMID 38995820)
- [Flame Retardants results in increased abundance of hexabromocyclododecane] which results in increased expression of TRMT1 mRNA (PMID 38995820)
- [Flame Retardants results in increased abundance of 2,2',4,4'-tetrabromodiphenyl ether] which results in increased phosphorylation of TRP53 protein (PMID 38995820)
- [Flame Retardants results in increased abundance of hexabromocyclododecane] which results in increased phosphorylation of TRP53 protein (PMID 38995820)
- [Flame Retardants results in increased abundance of tetrabromobisphenol A] which results in increased phosphorylation of TRP53 protein (PMID 38995820)
- [Flame Retardants results in increased abundance of 2,2',4,4'-tetrabromodiphenyl ether] which results in increased expression of TSC1 mRNA (PMID 38995820)
- [Flame Retardants results in increased abundance of hexabromocyclododecane] which results in increased expression of TSC1 mRNA (PMID 38995820)
- [Flame Retardants results in increased abundance of 2,2',4,4'-tetrabromodiphenyl ether] which results in increased expression of TTC7B mRNA (PMID 38995820)
- [Flame Retardants results in increased abundance of hexabromocyclododecane] which results in increased expression of TTC7B mRNA (PMID 38995820)
- [Flame Retardants results in increased abundance of 2,2',4,4'-tetrabromodiphenyl ether] which results in increased expression of UAP1L1 mRNA (PMID 38995820)
- [Flame Retardants results in increased abundance of hexabromocyclododecane] which results in increased expression of UAP1L1 mRNA (PMID 38995820)
- [Flame Retardants results in increased abundance of 2,2',4,4'-tetrabromodiphenyl ether] which results in decreased expression of UGDH mRNA (PMID 38995820)
- [Flame Retardants results in increased abundance of hexabromocyclododecane] which results in decreased expression of UGDH mRNA (PMID 38995820)
- [Flame Retardants results in increased abundance of 2,2',4,4'-tetrabromodiphenyl ether] which results in increased expression of USB1 mRNA (PMID 38995820)
- [Flame Retardants results in increased abundance of hexabromocyclododecane] which results in increased expression of USB1 mRNA (PMID 38995820)
- [Flame Retardants results in increased abundance of 2,2',4,4'-tetrabromodiphenyl ether] which results in decreased expression of VASN mRNA (PMID 38995820)
- [Flame Retardants results in increased abundance of hexabromocyclododecane] which results in decreased expression of VASN mRNA (PMID 38995820)
- [Flame Retardants results in increased abundance of 2,2',4,4'-tetrabromodiphenyl ether] which results in increased expression of VAT1 mRNA (PMID 38995820)
- [Flame Retardants results in increased abundance of hexabromocyclododecane] which results in increased expression of VAT1 mRNA (PMID 38995820)
- [Flame Retardants results in increased abundance of 2,2',4,4'-tetrabromodiphenyl ether] which results in increased expression of VDAC2 mRNA (PMID 38995820)
- [Flame Retardants results in increased abundance of hexabromocyclododecane] which results in increased expression of VDAC2 mRNA (PMID 38995820)
- [Flame Retardants results in increased abundance of 2,2',4,4'-tetrabromodiphenyl ether] which results in decreased expression of VDR mRNA (PMID 38995820)
- [Flame Retardants results in increased abundance of hexabromocyclododecane] which results in decreased expression of VDR mRNA (PMID 38995820)
- [Flame Retardants results in increased abundance of 2,2',4,4'-tetrabromodiphenyl ether] which results in increased expression of VEGFB mRNA (PMID 38995820)
- [Flame Retardants results in increased abundance of hexabromocyclododecane] which results in increased expression of VEGFB mRNA (PMID 38995820)
- [Flame Retardants results in increased abundance of 2,2',4,4'-tetrabromodiphenyl ether] which results in increased expression of VPS11 mRNA (PMID 38995820)
- [Flame Retardants results in increased abundance of hexabromocyclododecane] which results in increased expression of VPS11 mRNA (PMID 38995820)
- [Flame Retardants results in increased abundance of 2,2',4,4'-tetrabromodiphenyl ether] which results in increased expression of VPS13C mRNA (PMID 38995820)
- [Flame Retardants results in increased abundance of hexabromocyclododecane] which results in increased expression of VPS13C mRNA (PMID 38995820)
- [Flame Retardants results in increased abundance of 2,2',4,4'-tetrabromodiphenyl ether] which results in increased expression of VPS35 mRNA (PMID 38995820)
- [Flame Retardants results in increased abundance of hexabromocyclododecane] which results in increased expression of VPS35 mRNA (PMID 38995820)
- [Flame Retardants results in increased abundance of 2,2',4,4'-tetrabromodiphenyl ether] which results in increased expression of WASHC2 mRNA (PMID 38995820)
- [Flame Retardants results in increased abundance of hexabromocyclododecane] which results in increased expression of WASHC2 mRNA (PMID 38995820)
- [Flame Retardants results in increased abundance of 2,2',4,4'-tetrabromodiphenyl ether] which results in increased expression of WASHC5 mRNA (PMID 38995820)
- [Flame Retardants results in increased abundance of hexabromocyclododecane] which results in increased expression of WASHC5 mRNA (PMID 38995820)
- [Flame Retardants results in increased abundance of 2,2',4,4'-tetrabromodiphenyl ether] which results in increased expression of WBP2 mRNA (PMID 38995820)
- [Flame Retardants results in increased abundance of hexabromocyclododecane] which results in increased expression of WBP2 mRNA (PMID 38995820)
- [Flame Retardants results in increased abundance of 2,2',4,4'-tetrabromodiphenyl ether] which results in increased expression of WDR7 mRNA (PMID 38995820)
- [Flame Retardants results in increased abundance of hexabromocyclododecane] which results in increased expression of WDR7 mRNA (PMID 38995820)
- [Flame Retardants results in increased abundance of 2,2',4,4'-tetrabromodiphenyl ether] which results in increased expression of WFDC18 mRNA (PMID 38995820)
- [Flame Retardants results in increased abundance of hexabromocyclododecane] which results in decreased expression of WFDC18 mRNA (PMID 38995820)
- [Flame Retardants results in increased abundance of 2,2',4,4'-tetrabromodiphenyl ether] which results in increased expression of XPC mRNA (PMID 38995820)
- [Flame Retardants results in increased abundance of hexabromocyclododecane] which results in increased expression of XPC mRNA (PMID 38995820)
- [Flame Retardants results in increased abundance of 2,2',4,4'-tetrabromodiphenyl ether] which results in increased expression of ZFAND2A mRNA (PMID 38995820)
- [Flame Retardants results in increased abundance of hexabromocyclododecane] which results in increased expression of ZFAND2A mRNA (PMID 38995820)
- [Flame Retardants results in increased abundance of 2,2',4,4'-tetrabromodiphenyl ether] which results in decreased expression of ZFP36L1 mRNA (PMID 38995820)
- [Flame Retardants results in increased abundance of hexabromocyclododecane] which results in decreased expression of ZFP36L1 mRNA (PMID 38995820)
- [Flame Retardants results in increased abundance of 2,2',4,4'-tetrabromodiphenyl ether] which results in increased expression of ZFP622 mRNA (PMID 38995820)
- [Flame Retardants results in increased abundance of hexabromocyclododecane] which results in increased expression of ZFP622 mRNA (PMID 38995820)
- [Flame Retardants results in increased abundance of 2,2',4,4'-tetrabromodiphenyl ether] which results in increased expression of ZFP655 mRNA (PMID 38995820)
- [Flame Retardants results in increased abundance of hexabromocyclododecane] which results in increased expression of ZFP655 mRNA (PMID 38995820)
- [Flame Retardants results in increased abundance of 2,2',4,4'-tetrabromodiphenyl ether] which results in increased expression of ZFP979 mRNA (PMID 38995820)
- [Flame Retardants results in increased abundance of hexabromocyclododecane] which results in increased expression of ZFP979 mRNA (PMID 38995820)
- [Flame Retardants results in increased abundance of 2,2',4,4'-tetrabromodiphenyl ether] which results in increased expression of ZFP982 mRNA (PMID 38995820)
- [Flame Retardants results in increased abundance of hexabromocyclododecane] which results in increased expression of ZFP982 mRNA (PMID 38995820)
- [Flame Retardants results in increased abundance of 2,2',4,4'-tetrabromodiphenyl ether] which results in increased expression of ZFP984 mRNA (PMID 38995820)
- [Flame Retardants results in increased abundance of hexabromocyclododecane] which results in increased expression of ZFP984 mRNA (PMID 38995820)
- [Flame Retardants results in increased abundance of 2,2',4,4'-tetrabromodiphenyl ether] which results in increased expression of ZXDC mRNA (PMID 38995820)
- [Flame Retardants results in increased abundance of hexabromocyclododecane] which results in increased expression of ZXDC mRNA (PMID 38995820)

Effects on cell and tissue processes:
- [Flame Retardants results in increased abundance of 2,2',4,4'-tetrabromodiphenyl ether] which results in increased neuron apoptotic process, in Hippocampus, Neurons, Cell Line (PMID 38995820)
- [Flame Retardants results in increased abundance of hexabromocyclododecane] which results in increased neuron apoptotic process, in Hippocampus, Neurons, Cell Line (PMID 38995820)
- [Flame Retardants results in increased abundance of tetrabromobisphenol A] which results in increased neuron apoptotic process, in Hippocampus, Neurons, Cell Line (PMID 38995820)
- [Flame Retardants results in increased abundance of 2,2',4,4'-tetrabromodiphenyl ether] which results in increased positive regulation of autophagosome assembly, in Hippocampus, Neurons, Cell Line (PMID 38995820)
- [Flame Retardants results in increased abundance of hexabromocyclododecane] which results in increased positive regulation of autophagosome assembly, in Hippocampus, Neurons, Cell Line (PMID 38995820)
- 3-methyladenine inhibits the reaction [[Flame Retardants results in increased abundance of 2,2',4,4'-tetrabromodiphenyl ether] which results in increased positive regulation of autophagy], in Hippocampus, Neurons, Cell Line (PMID 38995820)
- 3-methyladenine inhibits the reaction [[Flame Retardants results in increased abundance of hexabromocyclododecane] which results in increased positive regulation of autophagy], in Hippocampus, Neurons, Cell Line (PMID 38995820)
- 3-methyladenine inhibits the reaction [[Flame Retardants results in increased abundance of tetrabromobisphenol A] which results in increased positive regulation of autophagy], in Hippocampus, Neurons, Cell Line (PMID 38995820)
- [Flame Retardants results in increased abundance of 2,2',4,4'-tetrabromodiphenyl ether] which results in increased positive regulation of autophagy, in Hippocampus, Neurons, Cell Line (PMID 38995820)
- [Flame Retardants results in increased abundance of hexabromocyclododecane] which results in increased positive regulation of autophagy, in Hippocampus, Neurons, Cell Line (PMID 38995820)
- [Flame Retardants results in increased abundance of tetrabromobisphenol A] which results in increased positive regulation of autophagy, in Hippocampus, Neurons, Cell Line (PMID 38995820)
- Flame Retardants results in increased positive regulation of cell death, in Cerebral Cortex, Cells, Cultured (PMID 18550172)
